Organism: Homo sapiens
Location: Secreted (Potential)
General function: Involved in folic acid binding
Domains: Folate_rec (PF03024)

Associated metabolites
Folic acid

References
PMID 16554811

Protein: Probable folate receptor delta (gene FOLR4, UniProt A6ND01, HMDBP10855, locus 11q21); also called FR-delta, Folate receptor 4